Organism: Nocardia farcinica (strain IFM 10152)

Sub-pathway: L-ectoine from L-aspartate 4-semialdehyde
Step 1 of 3: Diaminobutyrate--2-oxoglutarate transaminase, gene ectB (NFA_27170), UniProt Q5YW77, EC 2.6.1.76
  L-2,4-diaminobutanoate + 2-oxoglutarate = L-aspartate 4-semialdehyde + L-glutamate [RHEA:11160]
  Cofactors: pyridoxal 5'-phosphate
Step 2 of 3: L-2,4-diaminobutyric acid acetyltransferase, gene ectA (NFA_27160), UniProt Q5YW78, EC 2.3.1.178
  L-2,4-diaminobutanoate + acetyl-CoA = (2S)-4-acetamido-2-aminobutanoate + CoA + H(+) [RHEA:16901]
Step 3 of 3: L-ectoine synthase, gene ectC (NFA_27180), UniProt Q5YW76, EC 4.2.1.108
  (2S)-4-acetamido-2-aminobutanoate = L-ectoine + H2O [RHEA:17281]
  Function: Catalyzes the circularization of gamma-N-acetyl-alpha,gamma-diaminobutyric acid (ADABA) to ectoine (1,4,5,6-tetrahydro-2-methyl-4-pyrimidine carboxylic acid), which is an excellent osmoprotectant.
  Evidence for the pathway: by sequence model

Pathway: ectoine biosynthesis (amine and polyamine biosynthesis) in Nocardia farcinica (strain IFM 10152).
